MNXR205957: reaction in the MetaNetX namespace

Reaction: 170 D-glucose = Lichenin + 169 H2O
Not balanced or not checked.

The same reaction in each source database:
- VMH LICHN_DEGe: 169 Water + Lichenin from Icelandic moss => 170 D-glucose
- VMH LICHN_DEGepp: 169 Water + Lichenin from Icelandic moss => 170 D-glucose
